tnfsf10l (ZFIN:ZDB-GENE-010801-1)
Organism: Danio rerio
Type: Gene Ontology causal activity model

Annotated activities:
- tnfsf10l acts causally upstream of or within positive regulation of extrinsic apoptotic signaling pathway [PMID 16888646]